Pathway figure: Phytochemicals modulate different signaling pathways in BC treatment
Paper: Multi-Targeted Mechanisms of Phytochemicals in Mitigating Cadmium-Induced Breast Cancer. Fidara F. Fidudusola, et al. Medicines (Basel). 2026 Jun;13(2). PMC13108152, F4
Text mining of the figure suggests these Homo sapiens genes: BCL2, CTNNB1, MTOR

Caption: Phytochemicals modulate different signaling pathways in BC treatment. Phytochemical was previously found to trigger apoptosis, and induce anti-invasive, anti-proliferative, anti-metastatic effect that led to tumor inhibition. The figure shows various mechanisms employed by phytochemicals, including MAPK, AKT, JAK-STAT, Wnt, NF-κB, m-TOR, and GSK3 signal pathway
